CHUK-ERC1-IKBKB-IKBKG complex
Homo sapiens, CORUM

ELKS may contribute an important oligomerization interface to members of the IKK complex as well as to other upstream or downstream regulators of NF-kappaB transcriptional activity, such as I(kappa)B(alpha).

Functions: canonical NF-kappaB signal transduction
Cell line: HeLa cells
Purification: coimmunoprecipitation
Reference: PMID 15218148

Subunits (4):
- CHUK (component of inhibitor of nuclear factor kappa B kinase complex): Inhibitor of nuclear factor kappa-B kinase subunit alpha
- IKBKB (inhibitor of nuclear factor kappa B kinase subunit beta): Inhibitor of nuclear factor kappa-B kinase subunit beta
- ERC1 (ELKS/RAB6-interacting/CAST family member 1): ELKS/Rab6-interacting/CAST family member 1
- IKBKG (inhibitor of nuclear factor kappa B kinase regulatory subunit gamma): NF-kappa-B essential modulator
